S-hexylglutathione-sepharose
Gallus gallus, Comparative Toxicogenomics Database, MeSH C058186

S-hexylglutathione-sepharose binds to protein:
- GSTA3, GSTM2, GSTT1 (PMID 2337594)
